Organism: Escherichia coli O9:H4 (strain HS)

Member: Phosphoglycerol transferase I, gene mdoB (EcHS_A4591), UniProt A8A888, EC 2.7.8.20
  a phosphatidylglycerol + a membrane-derived-oligosaccharide D-glucose = a 1,2-diacyl-sn-glycerol + a membrane-derived-oligosaccharide 6-(glycerophospho)-D-glucose.
  Location: Cell inner membrane; Multi-pass membrane protein
  Evidence for the pathway: by sequence model
Member: Glucans biosynthesis protein C, gene mdoC (EcHS_A1168), UniProt A7ZZ03, EC 2.1.-.-
  Location: Cell membrane; Multi-pass membrane protein
  Function: Necessary for the succinyl substitution of periplasmic glucans. Could catalyze the transfer of succinyl residues from the cytoplasmic side of the membrane to the nascent glucan backbones on the periplasmic side of the membrane.
  Evidence for the pathway: by sequence model
Member: Glucans biosynthesis protein D, gene mdoD (EcHS_A1506), UniProt A7ZZY2
  Location: Periplasm
  Function: Probably involved in the control of the structural glucose backbone of osmoregulated periplasmic glucans (OPGs).
  Evidence for the pathway: by sequence model
Member: Glucans biosynthesis protein G, gene mdoG (EcHS_A1170), UniProt A7ZZ05
  Location: Periplasm
  Function: Involved in the biosynthesis of osmoregulated periplasmic glucans (OPGs).
  Evidence for the pathway: by sequence model

Pathway: osmoregulated periplasmic glucan (OPG) biosynthesis (glycan metabolism) in Escherichia coli O9:H4 (strain HS).
